Tbk1 (MGI:MGI:1929658)
Organism: Mus musculus
Type: Gene Ontology causal activity model

Annotated activities:
- Tbk1 acts causally upstream of or within regulation of metabolic process [genetic interaction: PMID 28069950]
- Tbk1 acts causally upstream of or within positive regulation of interferon-beta production [mutant phenotype, sequence orthology: PMID 15661922, PMID 31390091]
- Tbk1 acts causally upstream of or within regulation of gene expression [genetic interaction: PMID 23160154]
- Tbk1 acts causally upstream of or within defense response to Gram-positive bacterium [mutant phenotype: PMID 15661922]
- Tbk1 acts causally upstream of or within dendritic cell proliferation [genetic interaction: PMID 23610142]
- Tbk1 acts causally upstream of or within activation of innate immune response [mutant phenotype: PMID 15661922]
- Tbk1 has nucleic acid binding [direct assay: PMID 19158679]